Central Role of Extracellular Vesicles in the Mechanisms of Thrombosis in COVID-19 Patients With Cancer and Therapeutic Strategies
The Central Role of Extracellular Vesicles in the Mechanisms of Thrombosis in COVID-19 Patients With Cancer and Therapeutic Strategies. Haijiao Jing, et al. Front Cell Dev Biol. 2021;9:792335. PMC8790316, F3

The mechanisms of PS involved in coagulation. During the initiation step of the coagulation cascade, PS exposure mediates TF decryption initiating the extrinsic coagulation pathway. TF/FVIIa complex can then activate FIX and FX. Subsequently, FXa assembles with FVa on the surface of monocytes, and the prothrombinase complex generates thrombin by cleavage of prothrombin in blood plasma. During the amplification phase, thrombin activates circulating FV and FVIII, causing its release from vWF. Subsequently, FVIIIa and FVa combine with PS-rich phospholipids on the activated PLTs surface. Following ECs activation, increased P-selectin and vWF expression initiate PLTs adhesion to the endothelium through binding with PLTs PSGL-1 and glycoprotein GP Ib/IX/V complex, respectively. ICAM-1 promotes PLTs adhesion via binding of fibrinogen with GPIIb/IIIa on the PLTs membrane. Moreover, exposed subendothelial collagen promotes PLTs adhesion and activation by binding to GPVI, eventually leading to PLTs aggregation. Activated PLTs release mediators, especially ADP and TXA2, which attract circulating platelets to the growing thrombus. PLTs activate FXII by MPs formation and poly P release, and increase the generation of fibrin. In the propagation phase, exposed PS facilitates the assembly of the tenase and prothrombinase complexes of the coagulation cascade. Thrombin cleaves soluble fibrinogen into fibrin and activates FXIII, which forms cross-linked and stable fibrin. The above coagulation processes ultimately lead to platelet activation and thrombus formation. ECs: Endothelial cells; PS: Phosphatidylserine; TF: Tissue factor; VIIa: Activated factor VII; Xa: Activated factor X; Va: Activated factor V; VIIIa: Activated factor VIII; PT: Prothrombin; TXA2: Thromboxane A2; ICAM-1: Intercellular adhesion molecule 1, PLTs: Platelets; AP: Activated platelets; vWF: von Willebrand factor; GP: Glycoprotein; Poly-P: polyphosphate; FXII: Factor XII; FXIII: Factor XIII; TB: Thrombin; PC: Protein C; APC: Activated protein C; TM: Thrombomodulin; ERCP: endothelial protein C receptor.

Possible Homo sapiens genes, matched automatically to the figure's text: TF, VWF, IL1A, APC, PC, TH
